cdk10 (ZFIN:ZDB-GENE-050417-94)
Organism: Danio rerio
Type: Gene Ontology causal activity model

Annotated activities:
- cdk10 has histone kinase activity; causally upstream of or within post-translational protein modification [PMID 23902762]
- cdk10 has kinase activity [PMID 23902762]
- cdk10 acts causally upstream of or within neurogenesis [PMID 23902762]
- cdk10 acts causally upstream of or within negative regulation of neuron apoptotic process [PMID 23902762]
- cdk10 has protein binding [PMID 23902762]